Pathway figure: Polyomavirus JC: one virus, two stories
Paper: The Role of the JC Virus in Central Nervous System Tumorigenesis. Nicholas Ahye, et al. Int J Mol Sci. 2020 Sep;21(17):6236. PMC7503523, F2
Automatic matches of the figure's words to Homo sapiens gene names (unchecked): PML, IGF1R, ATM, MDC1, ATR, IGF1, MDM2, NF2, IRS1, RAD51, APC, CTNNB1, MYC

Caption: Polyomavirus JC: one virus, two stories. (A) In cells permissive to JCV infection, such as oligodendrocytes, viral transcription proceeds the viral DNA replication since the product of the viral early genes LTAg and stAg is essential for initiation and progression of the lytic cycle in oligodendrocytes and progression of PML. JCV LTAg is a multifunctional protein with many domains and it is important for viral DNA replication and for the transcriptional switch from early to late genes which culminates in the production of capsid proteins VP1, VP2, and VP3 and final virions assembly. In cells non permissive to the viral infection, LTAg protein starts modulating many cellular functions through its many domains by interacting with cellular regulators, such as pRb, p53, Wnt, and IGF-1R signaling pathways and DNA damage response factors, promoting cell cycle progression, apoptosis inhibition and DNA damage which culminate in tumor onset. (B) In detail, the inactivation of pRb by LTAg promotes cell cycle progression through the release of E2F and activation of p14ARF expression which leads to the stabilization of p53. However, LTAg binds and inactivates p53 preventing the p53 action in response to the DNA damage or p14ARF production. In mice transgenic for the JCV early region, LTAg may also inhibit the tumor suppressor activity of p53 through the interaction with neurofibromatosis type 2 (NF-2), a protein that neutralizes the inhibitory effect of Mdm2 on p53, with the development of tumors. LTAg is also known to interact with components of different signaling pathways which are associated with cellular transformation such as β-catenin, insulin receptor substrate -1 (IRS-1), and survivin. β-catenin is a crucial protein of the Wnt signaling pathway normally located and degraded in the cytoplasm. LTAg can bind the C-terminus of this protein, resulting in its nuclear translocation and subsequent activation of c-Myc and cyclin D1 TCF promoter, leading to cellular proliferation. LTAg can also stabilize β-catenin through a non-canonical Wnt signal pathway, recruiting the GTPase protein Rac1 that stabilizes β-catenin by inhibiting its ubiquitin-dependent proteasomal degradation. IRS-1 is the downstream docking molecule of the insulin growth factor 1 receptor (IGF-1R) pathway. As for β-catenin, LTAg binds and stabilizes g IRS-1 in the cytoplasm with the result of its nuclear translocation. The unusual presence of IRS-1 in the nucleus enhances its binding and inactivation of enzyme Rad51 which is involved in repairing of DNA double-stranded breaks (DSBs) by homologous recombination (HR). The inactivation of Rad51 prevents the HR forcing the cell to repair its DSBs via non-homologous end-joining (NHEJ). LTAg cooperates also with IGF-1R increasing the level of survivin, which protects infected cells from apoptosis by dysregulation of cellular homeostasis and oncogenesis. Infection of glial cells by JCV inflicts also severe cellular DNA damage throughout LTAg which inactivates the ataxia-telangiectasia-mutated (ATM) and ATM- and Rad3-Related (ATR) kinases. Small t antigen (stAg) is another significant viral protein that has roles in viral production and influencing host cell growth. Its interactions with retinoblastoma proteins (pRbs) and protein phosphatase 2A (PP2A) result in alterations of DNA damage response, inhibition of the Wnt signaling pathway, and alteration in cytoskeletal proteins. Finally, Agno protein also affects the DDR: Agno protein can bind to the Ku70 DNA repair protein, sequestering it in the perinuclear space and impairing the NHEJ. In addition, the cooperation between Agno protein and p53 seems to induce the activation of p21/WAF-1 gene expression.
